Automatic matches of the figure's words to Homo sapiens gene names (unchecked): BAD, KLF5, RALBP1, RALGDS, MTOR, TGFA, EGF, EGFR, JAK1, STAT3, E2F1, E2F2, E2F3, POLK, BAX, SMAD2, SMAD3, BRCA2, RAD51, SMAD4, PLD1

Caption: KLF5-targeted genes in the pancreatic cancer pathway. In the pancreatic cancer pathway extracted from the KEGG PATHWAY database (http://www.genome.jp/kegg/pathway.html), cyclin D1, E2F1, p48 and Rad51 were activated by KLF5.
Paper: Overexpression of KLF5 is associated with poor survival and G1/S progression in pancreatic cancer. Yilong Li, et al. Aging (Albany NY). 2019 Jul 31;11(14):5035-5057. PMC6682527, Figure 4
Pathway figure: KLF5-targeted genes in the pancreatic cancer pathway
